Proteins that Are Rhythmic in the Pentose-Phosphate Pathway Peak in Anti-phase to Those in Glycolysis
Circadian Proteomic Analysis Uncovers Mechanisms of Post-Transcriptional Regulation in Metabolic Pathways. Jennifer M. Hurley, et al. Cell Syst. 2018 Dec 26;7(6):613-626.e5. PMC6433121, F4

Enzymes and products within the pentose-phosphate pathway are shown along the left side, while enzymes and products within glycolysis are shown along the right side. Bolded and colored arrows and squares denote enzymes considered rhythmic in our analysis (p < 0.05), and the color denotes how many hours away it is from peak abundance or phase. For example, warm colors show that an enzyme is at a relatively high level at CT12, while cold colors show that an enzyme is at a low level near CT12. Inset panels show the eJTK rhythmic protein fit, with colored dots showing the time from peak protein level, by time of day (CT; see ). CT, circadian time.See also and .

Possible Homo sapiens genes, matched automatically to the figure's text: TPI1, FBP1, EMP3, GPD1, ENO3
Possible Mus musculus genes, matched automatically to the figure's text: Gpi1, Ba1, Tpi1, Emp3, Eno3
